Relations of Homo sapiens COQ5 in HumanCyc, through Pathway Commons
These relations were computed from reaction records, so a cited paper may support only one of the underlying steps.

COQ5 catalyses a step that follows the step catalysed by MAT1A [PMID 9175157]; MAT2A [PMID 9175157]; MAT2B [PMID 9175157].
COQ5 catalyses a step that precedes the step catalysed by AHCY [PMID 18769049]; AHCYL1; AHCYL2.